YWHAH (Homo sapiens): relations recorded in PhosphoSitePlus

YWHAH has its phosphorylation controlled by KHK [PMID 19690332, 24719451, 27281782, 33116123].